Reaction: (2Z)-2-hydroxypenta-2,4-dienoate + H(+) + 2,3-dihydroxybenzoate = (2Z,2E)-2-hydroxy-6-oxo-6-(2,3-dihydroxyphenyl)-hexa-2,4-dienoate + H2O
Mass and charge balanced.
Compounds:
- (2Z)-2-hydroxypenta-2,4-dienoate (MNXM1364412; chebi:67152), C5H5O3, charge -1, SMILES C=C/C=C(\O)C(=O)[O-]
- H(+) (MNXM1; mnx:PROTON), H, charge 1, SMILES [H+]
- 2,3-dihydroxybenzoate (MNXM455; chebi:36654), C7H5O4, charge -1, SMILES O=C([O-])C1=C(O)C(O)=CC=C1
- (2Z,2E)-2-hydroxy-6-oxo-6-(2,3-dihydroxyphenyl)-hexa-2,4-dienoate (MNXM1369705; metacycM:CPD-14165), C12H9O6, charge -1, SMILES O=C(/C=C/C=C(\O)C(=O)[O-])C1=C(O)C(O)=CC=C1
- H2O (WATER; mnx:WATER), H2O, charge 0, SMILES [H]O[H]

The same reaction in each source database:
- MetaCyc: (2Z,2E)-2-hydroxy-6-oxo-6-(2,3-dihydroxyphenyl)-hexa-2,4-dienoate + H2O => 2,3-dihydroxybenzoate + (2Z)-2-hydroxypenta-2,4-dienoate + H+

Names: 2,6-dioxo-6-phenylhexa-3-enoate hydrolase
EC numbers: 3.7.1.8 (2,6-dioxo-6-phenylhexa-3-enoate hydrolase)
Source identifiers: MetaCyc RXN-13171
MetaNetX MNXR197459
